Relations of Homo sapiens SUPV3L1 in Comparative Toxicogenomics Database, through Pathway Commons
This database curates links between chemicals and genes. Its gene-to-gene pairs are inferred by rule, often only because both genes are linked to the same chemical, so the cited papers may not show a direct effect.

SUPV3L1 has its expression controlled by INS [PMID 28628672].
SUPV3L1 is affected by 3-isobutyl-1-methyl-7H-xanthine [PMID 28628672]; 5-fluorouracil [PMID 17039268]; Bisphenol B [PMID 34186270]; FR900359 [PMID 37730182]; N(alpha)-methyl-L-tryptophan [PMID 31054353]; all-trans-retinoic acid [PMID 33167477]; alpha phellandrene [PMID 25075043]; atrazine [PMID 22378314]; bisphenol A [PMID 20678512, 28628672, 30816183, 32528016, 34186270]; bisphenol F [PMID 34186270]; copper(II) sulfate [PMID 19549813]; cyclosporin A [PMID 20106945, 25562108]; deguelin [PMID 33512557]; dexamethasone [PMID 28628672]; doxorubicin [PMID 19915844, 29803840]; indometacin [PMID 28628672]; ivermectin [PMID 32959892]; paracetamol [PMID 25704631]; perfluorononanoic acid [PMID 32588087]; phenobarbital [PMID 19159669]; picoxystrobin [PMID 33512557]; ribonucleotide; rotenone [PMID 33512557]; silicon dioxide [PMID 25895662]; valproic acid [PMID 25979313].